Relations of Homo sapiens B3GALT4 in HumanCyc, through Pathway Commons
Pathway Commons derived these pairs by rule from the database's reactions. Any PMIDs belong to those reactions, and may not test the pair.

B3GALT4 catalyses a step that follows the step catalysed by GALT [PMID 1606358, 9312075, 21519903].
B3GALT4 catalyses a step that precedes the step catalysed by NME1 [PMID 1606358, 9312075, 9924799, 21519903]; NME2 [PMID 1606358, 9312075, 9924799, 21519903]; NME2P1 [PMID 1606358, 9312075, 21519903]; NME3 [PMID 1606358, 9312075, 21519903]; NME4 [PMID 1606358, 9098850, 9312075, 21519903]; NME5 [PMID 1606358, 9312075, 21519903]; NME6 [PMID 1606358, 9312075, 21519903]; NME7 [PMID 1606358, 9312075, 21519903]; RRM1 [PMID 1606358, 9312075, 16376858, 21519903]; RRM2 [PMID 1606358, 9312075, 16376858, 21519903]; RRM2B [PMID 1606358, 9312075, 21519903].